A compound

[Properties]
* Formula: C25H28O3
* Exact mass: 376.2038
* Mol weight: 376.49

[Classification]
* Pesticides > Pesticides > Insecticides > Pyrethroid insecticides

Name of this compound: Etofenprox
KEGG compound C18410

[Comment]
* Same as: D09202

[Cross-references]
* CAS: 80844-07-1
* PubChem: 124489084
* ChEBI: 39348
